Organism: Homo sapiens

Regulation collected from pathway and interaction resources:
- BIRC6+RPS27A complex activates [this gene product] [SIGNOR; PMID 34199813]
- BIRC6+UBA52 complex activates [this gene product] [SIGNOR; PMID 34199813]
- BIRC6+UBB complex activates [this gene product] [SIGNOR; PMID 34199813]
- BIRC6+UBC complex activates [this gene product] [SIGNOR; PMID 34199813]
- RPS27A+UBE2A complex activates [this gene product] [SIGNOR; PMID 34199813]
- RPS27A+UBE2B complex activates [this gene product] [SIGNOR; PMID 34199813]
- RPS27A+UBE2C complex activates [this gene product] [SIGNOR; PMID 34199813]
- RPS27A+UBE2D1 complex activates [this gene product] [SIGNOR; PMID 34199813]
- RPS27A+UBE2D2 complex activates [this gene product] [SIGNOR; PMID 34199813]
- RPS27A+UBE2D3 complex activates [this gene product] [SIGNOR; PMID 34199813]
- RPS27A+UBE2D4 complex activates [this gene product] [SIGNOR; PMID 34199813]
- RPS27A+UBE2E1 complex activates [this gene product] [SIGNOR; PMID 34199813]
- RPS27A+UBE2E2 complex activates [this gene product] [SIGNOR; PMID 34199813]
- RPS27A+UBE2E3 complex activates [this gene product] [SIGNOR; PMID 34199813]
- RPS27A+UBE2G1 complex activates [this gene product] [SIGNOR; PMID 34199813]
- RPS27A+UBE2G2 complex activates [this gene product] [SIGNOR; PMID 34199813]
- RPS27A+UBE2H complex activates [this gene product] [SIGNOR; PMID 34199813]
- RPS27A+UBE2I complex activates [this gene product] [SIGNOR; PMID 34199813]
- RPS27A+UBE2J1 complex activates [this gene product] [SIGNOR; PMID 34199813]
- RPS27A+UBE2J2 complex activates [this gene product] [SIGNOR; PMID 34199813]
- RPS27A+UBE2K complex activates [this gene product] [SIGNOR; PMID 34199813]
- RPS27A+UBE2L3 complex activates [this gene product] [SIGNOR; PMID 34199813]
- RPS27A+UBE2L5 complex activates [this gene product] [SIGNOR; PMID 34199813]
- RPS27A+UBE2L6 complex activates [this gene product] [SIGNOR; PMID 34199813]
- RPS27A+UBE2M complex activates [this gene product] [SIGNOR; PMID 34199813]
- RPS27A+UBE2N complex activates [this gene product] [SIGNOR; PMID 34199813]
- RPS27A+UBE2NL complex activates [this gene product] [SIGNOR; PMID 34199813]
- RPS27A+UBE2Q1 complex activates [this gene product] [SIGNOR; PMID 34199813]
- RPS27A+UBE2Q2 complex activates [this gene product] [SIGNOR; PMID 34199813]
- RPS27A+UBE2R2 complex activates [this gene product] [SIGNOR; PMID 34199813]
- RPS27A+UBE2S complex activates [this gene product] [SIGNOR; PMID 34199813]
- RPS27A+UBE2T complex activates [this gene product] [SIGNOR; PMID 34199813]
- RPS27A+UBE2U complex activates [this gene product] [SIGNOR; PMID 34199813]
- RPS27A+UBE2V1 complex activates [this gene product] [SIGNOR; PMID 34199813]
- RPS27A+UBE2V2 complex activates [this gene product] [SIGNOR; PMID 34199813]
- RPS27A+UBE2W complex activates [this gene product] [SIGNOR; PMID 34199813]
- RPS27A+UBE2Z complex activates [this gene product] [SIGNOR; PMID 34199813]
- UBA52+UBE2A complex activates [this gene product] [SIGNOR; PMID 34199813]
- UBA52+UBE2B complex activates [this gene product] [SIGNOR; PMID 34199813]
- UBA52+UBE2C complex activates [this gene product] [SIGNOR; PMID 34199813]
- UBA52+UBE2D1 complex activates [this gene product] [SIGNOR; PMID 34199813]
- UBA52+UBE2D2 complex activates [this gene product] [SIGNOR; PMID 34199813]
- UBA52+UBE2D3 complex activates [this gene product] [SIGNOR; PMID 34199813]
- UBA52+UBE2D4 complex activates [this gene product] [SIGNOR; PMID 34199813]
- UBA52+UBE2E1 complex activates [this gene product] [SIGNOR; PMID 34199813]
- UBA52+UBE2E2 complex activates [this gene product] [SIGNOR; PMID 34199813]
- UBA52+UBE2E3 complex activates [this gene product] [SIGNOR; PMID 34199813]
- UBA52+UBE2G1 complex activates [this gene product] [SIGNOR; PMID 34199813]
- UBA52+UBE2G2 complex activates [this gene product] [SIGNOR; PMID 34199813]
- UBA52+UBE2H complex activates [this gene product] [SIGNOR; PMID 34199813]
- UBA52+UBE2I complex activates [this gene product] [SIGNOR; PMID 34199813]
- UBA52+UBE2J1 complex activates [this gene product] [SIGNOR; PMID 34199813]
- UBA52+UBE2J2 complex activates [this gene product] [SIGNOR; PMID 34199813]
- UBA52+UBE2K complex activates [this gene product] [SIGNOR; PMID 34199813]
- UBA52+UBE2L3 complex activates [this gene product] [SIGNOR; PMID 34199813]
- UBA52+UBE2L5 complex activates [this gene product] [SIGNOR; PMID 34199813]
- UBA52+UBE2L6 complex activates [this gene product] [SIGNOR; PMID 34199813]
- UBA52+UBE2M complex activates [this gene product] [SIGNOR; PMID 34199813]
- UBA52+UBE2N complex activates [this gene product] [SIGNOR; PMID 34199813]
- UBA52+UBE2NL complex activates [this gene product] [SIGNOR; PMID 34199813]
- UBA52+UBE2Q1 complex activates [this gene product] [SIGNOR; PMID 34199813]
- UBA52+UBE2Q2 complex activates [this gene product] [SIGNOR; PMID 34199813]
- UBA52+UBE2R2 complex activates [this gene product] [SIGNOR; PMID 34199813]
- UBA52+UBE2S complex activates [this gene product] [SIGNOR; PMID 34199813]
- UBA52+UBE2T complex activates [this gene product] [SIGNOR; PMID 34199813]
- UBA52+UBE2U complex activates [this gene product] [SIGNOR; PMID 34199813]
- UBA52+UBE2V1 complex activates [this gene product] [SIGNOR; PMID 34199813]
- UBA52+UBE2V2 complex activates [this gene product] [SIGNOR; PMID 34199813]
- UBA52+UBE2W complex activates [this gene product] [SIGNOR; PMID 34199813]
- UBA52+UBE2Z complex activates [this gene product] [SIGNOR; PMID 34199813]
- UBB+UBE2A complex activates [this gene product] [SIGNOR; PMID 34199813]
- UBB+UBE2B complex activates [this gene product] [SIGNOR; PMID 34199813]
- UBB+UBE2C complex activates [this gene product] [SIGNOR; PMID 34199813]
- UBB+UBE2D1 complex activates [this gene product] [SIGNOR; PMID 34199813]
- UBB+UBE2D2 complex activates [this gene product] [SIGNOR; PMID 34199813]
- UBB+UBE2D3 complex activates [this gene product] [SIGNOR; PMID 34199813]
- UBB+UBE2D4 complex activates [this gene product] [SIGNOR; PMID 34199813]
- UBB+UBE2E1 complex activates [this gene product] [SIGNOR; PMID 34199813]
- UBB+UBE2E2 complex activates [this gene product] [SIGNOR; PMID 34199813]
- UBB+UBE2E3 complex activates [this gene product] [SIGNOR; PMID 34199813]
- UBB+UBE2G1 complex activates [this gene product] [SIGNOR; PMID 34199813]
- UBB+UBE2G2 complex activates [this gene product] [SIGNOR; PMID 34199813]
- UBB+UBE2H complex activates [this gene product] [SIGNOR; PMID 34199813]
- UBB+UBE2I complex activates [this gene product] [SIGNOR; PMID 34199813]
- UBB+UBE2J1 complex activates [this gene product] [SIGNOR; PMID 34199813]
- UBB+UBE2J2 complex activates [this gene product] [SIGNOR; PMID 34199813]
- UBB+UBE2K complex activates [this gene product] [SIGNOR; PMID 34199813]
- UBB+UBE2L3 complex activates [this gene product] [SIGNOR; PMID 34199813]
- UBB+UBE2L5 complex activates [this gene product] [SIGNOR; PMID 34199813]
- UBB+UBE2L6 complex activates [this gene product] [SIGNOR; PMID 34199813]
- UBB+UBE2M complex activates [this gene product] [SIGNOR; PMID 34199813]
- UBB+UBE2N complex activates [this gene product] [SIGNOR; PMID 34199813]
- UBB+UBE2NL complex activates [this gene product] [SIGNOR; PMID 34199813]
- UBB+UBE2Q1 complex activates [this gene product] [SIGNOR; PMID 34199813]
- UBB+UBE2Q2 complex activates [this gene product] [SIGNOR; PMID 34199813]
- UBB+UBE2R2 complex activates [this gene product] [SIGNOR; PMID 34199813]
- UBB+UBE2S complex activates [this gene product] [SIGNOR; PMID 34199813]
- UBB+UBE2T complex activates [this gene product] [SIGNOR; PMID 34199813]
- UBB+UBE2U complex activates [this gene product] [SIGNOR; PMID 34199813]
- UBB+UBE2V1 complex activates [this gene product] [SIGNOR; PMID 34199813]
- UBB+UBE2V2 complex activates [this gene product] [SIGNOR; PMID 34199813]
- UBB+UBE2W complex activates [this gene product] [SIGNOR; PMID 34199813]
- UBB+UBE2Z complex activates [this gene product] [SIGNOR; PMID 34199813]
- UBC+UBE2A complex activates [this gene product] [SIGNOR; PMID 34199813]
- UBC+UBE2B complex activates [this gene product] [SIGNOR; PMID 34199813]
- UBC+UBE2C complex activates [this gene product] [SIGNOR; PMID 34199813]
- UBC+UBE2D1 complex activates [this gene product] [SIGNOR; PMID 34199813]
- UBC+UBE2D2 complex activates [this gene product] [SIGNOR; PMID 34199813]
- UBC+UBE2D3 complex activates [this gene product] [SIGNOR; PMID 34199813]
- UBC+UBE2D4 complex activates [this gene product] [SIGNOR; PMID 34199813]
- UBC+UBE2E1 complex activates [this gene product] [SIGNOR; PMID 34199813]
- UBC+UBE2E2 complex activates [this gene product] [SIGNOR; PMID 34199813]
- UBC+UBE2E3 complex activates [this gene product] [SIGNOR; PMID 34199813]
- UBC+UBE2G1 complex activates [this gene product] [SIGNOR; PMID 34199813]
- UBC+UBE2G2 complex activates [this gene product] [SIGNOR; PMID 34199813]
- UBC+UBE2H complex activates [this gene product] [SIGNOR; PMID 34199813]
- UBC+UBE2I complex activates [this gene product] [SIGNOR; PMID 34199813]
- UBC+UBE2J1 complex activates [this gene product] [SIGNOR; PMID 34199813]
- UBC+UBE2J2 complex activates [this gene product] [SIGNOR; PMID 34199813]
- UBC+UBE2K complex activates [this gene product] [SIGNOR; PMID 34199813]
- UBC+UBE2L3 complex activates [this gene product] [SIGNOR; PMID 34199813]
- UBC+UBE2L5 complex activates [this gene product] [SIGNOR; PMID 34199813]
- UBC+UBE2L6 complex activates [this gene product] [SIGNOR; PMID 34199813]
- UBC+UBE2M complex activates [this gene product] [SIGNOR; PMID 34199813]
- UBC+UBE2N complex activates [this gene product] [SIGNOR; PMID 34199813]
- UBC+UBE2NL complex activates [this gene product] [SIGNOR; PMID 34199813]
- UBC+UBE2Q1 complex activates [this gene product] [SIGNOR; PMID 34199813]
- UBC+UBE2Q2 complex activates [this gene product] [SIGNOR; PMID 34199813]
- UBC+UBE2R2 complex activates [this gene product] [SIGNOR; PMID 34199813]
- UBC+UBE2S complex activates [this gene product] [SIGNOR; PMID 34199813]
- UBC+UBE2T complex activates [this gene product] [SIGNOR; PMID 34199813]
- UBC+UBE2U complex activates [this gene product] [SIGNOR; PMID 34199813]
- UBC+UBE2V1 complex activates [this gene product] [SIGNOR; PMID 34199813]
- UBC+UBE2V2 complex activates [this gene product] [SIGNOR; PMID 34199813]
- UBC+UBE2W complex activates [this gene product] [SIGNOR; PMID 34199813]
- UBC+UBE2Z complex activates [this gene product] [SIGNOR; PMID 34199813]
- AR (Androgen receptor) regulates transcription of [this gene product] [HTRIdb; PMID 20610535]
- FOXP3 (Forkhead box protein P3) regulates transcription of [this gene product] [HTRIdb; PMID 20554955]
- hsa-miR-944 targets the mRNA of [this gene product] [miRTarBase; PMID 25156441]
- Binding partners, no direction known: ENTREP1 [HINT, IntAct; PMID 33961781, 34927784]

Intercellular roles and location: intracellular

Target: HECW2
Identifier: Q9P2P5
Protein name: E3 ubiquitin-protein ligase HECW2